A compound

## Properties
- Formula: C17H20O6
- Exact mass: 320.1260
- Mol weight: 320.34

## Reactions
- Aristolochene <=> this compound (R03798)

## Pathways
- Sesquiterpenoid and triterpenoid biosynthesis (map00909)

## Classification
- Natural toxins > Fungal toxins > Mycotoxins > Others

The compound described above: PR-toxin
KEGG compound C06079
Also called: PR Toxin

## Cross-references
- CAS: 56299-00-4
- PubChem: 8345
- ChEBI: 7883
- KNApSAcK: C00003176
- NIKKAJI: J86.060C
